Organism: Homo sapiens
Cofactors: Adenosylcobalamin
EC: 5.4.99.2
Copies in the complex: 2

## Function
Involved in the degradation of several amino acids, odd-chain fatty acids and cholesterol via propionyl-CoA to the tricarboxylic acid cycle. MCM has different functions in other species.

## Reactions catalysed
Methylmalonyl-CoA => Succinyl-CoA
R-Methylmalonyl-CoA <=> Succinyl-CoA
R-Methylmalonyl-CoA => Succinyl-CoA

Enzyme or complex: Methylmalonyl-CoA mutase, mitochondrial (MUT, UniProt P22033)